Protein ubiquitination in Gorilla gorilla gorilla (Western lowland gorilla)

Class: Protein modification

Member: Breast cancer type 1 susceptibility protein homolog, gene BRCA1, UniProt Q6J6I8, EC 2.3.2.27
  S-ubiquitinyl-[E2 ubiquitin-conjugating enzyme]-L-cysteine + [acceptor protein]-L-lysine = [E2 ubiquitin-conjugating enzyme]-L-cysteine + N(6)-ubiquitinyl-[acceptor protein]-L-lysine.
  Location: Nucleus. Chromosome. Cytoplasm
  Function: E3 ubiquitin-protein ligase that specifically mediates the formation of 'Lys-6'-linked polyubiquitin chains and plays a central role in DNA repair by facilitating cellular responses to DNA damage. It is unclear whether it also mediates the formation of other types of polyubiquitin chains. The BRCA1-BARD1 heterodimer coordinates a diverse range of cellular pathways such as DNA damage repair, ubiquitination and transcriptional regulation to maintain genomic stability. Regulates centrosomal microtubule nucleation. Required for appropriate cell cycle arrests after ionizing irradiation in both the S-phase and the G2 phase of the cell cycle. Required for FANCD2 targeting to sites of DNA damage. Inhibits lipid synthesis by binding to inactive phosphorylated ACACA and preventing its dephosphorylation. Contributes to homologous recombination repair (HRR) via its direct interaction with PALB2, fine-tunes recombinational repair partly through its modulatory role in the PALB2-dependent loading of BRCA2-RAD51 repair machinery at DNA breaks. Component of the BRCA1-RBBP8 complex which regulates CHEK1 activation and controls cell cycle G2/M checkpoints on DNA damage via BRCA1-mediated ubiquitination of RBBP8. Acts as a transcriptional activator.
Member: E3 ubiquitin-protein ligase RING1, gene RING1, UniProt A1YER5, EC 2.3.2.27
  S-ubiquitinyl-[E2 ubiquitin-conjugating enzyme]-L-cysteine + [acceptor protein]-L-lysine = [E2 ubiquitin-conjugating enzyme]-L-cysteine + N(6)-ubiquitinyl-[acceptor protein]-L-lysine.
  Location: Nucleus speckle
  Function: Constitutes one of the E3 ubiquitin-protein ligases that mediate monoubiquitination of 'Lys-119' of histone H2A, thereby playing a central role in histone code and gene regulation. H2A 'Lys-119' ubiquitination gives a specific tag for epigenetic transcriptional repression and participates in X chromosome inactivation of female mammals. Essential component of a Polycomb group (PcG) multiprotein PRC1-like complex, a complex class required to maintain the transcriptionally repressive state of many genes, including Hox genes, throughout development. PcG PRC1 complex acts via chromatin remodeling and modification of histones, rendering chromatin heritably changed in its expressibility. Compared to RNF2/RING2, it does not have the main E3 ubiquitin ligase activity on histone H2A, and it may rather act as a modulator of RNF2/RING2 activity (By similarity).
Member: Tripartite motif-containing protein 5, gene TRIM5, UniProt Q5C8T6, EC 2.3.2.27
  S-ubiquitinyl-[E2 ubiquitin-conjugating enzyme]-L-cysteine + [acceptor protein]-L-lysine = [E2 ubiquitin-conjugating enzyme]-L-cysteine + N(6)-ubiquitinyl-[acceptor protein]-L-lysine.
  Location: Cytoplasm. Nucleus
